EC 2.7.2.14: branched-chain-fatty-acid kinase (BRENDA)
Reaction: ATP + 2-methylpropanoate = ADP + 2-methylpropanoyl phosphate
Class: Transferases > Transferring phosphorus-containing groups > Phosphotransferases with a carboxy group as acceptor
Synonyms: branched-chain fatty acid kinase, Buk2, isobutyrate kinase, kinase (phosphorylating), branched-chain fatty acid, kinase, branched-chain fatty acid (phosphorylating)
BRENDA pathways: butanoate fermentation; threonine metabolism
KEGG pathways: Butanoate metabolism; Propanoate metabolism
MetaCyc pathways: (S)-propane-1,2-diol degradation; L-threonine degradation I; pyruvate fermentation to butanoate

Protein in Spirochaeta sp.: MA-2 [Harwood 1982]
Substrates and products in Spirochaeta sp.: ATP + 2-methylbutanoate -> ADP + 2-methylbutanoyl phosphate [Harwood 1982]; ATP + butanoate -> ADP + butanoyl phosphate [Harwood 1982]; ATP + isobutanoate -> ADP + isobutanoyl phosphate [Harwood 1982]; ATP + isopentanoate -> ADP + isopentanoyl phosphate [Harwood 1982]; ATP + pentanoate -> ADP + pentanoyl phosphate [Harwood 1982]; ATP + propionate -> ADP + propanoyl phosphate [Harwood 1982]; CTP + isobutanoate -> CDP + isobutanoyl phosphate (103% of the activity with ATP) [Harwood 1982]; GTP + isobutanoate -> GDP + isobutanoyl phosphate (70% of the activity with ATP) [Harwood 1982]; ITP + isobutanoate -> IDP + isobutanoyl phosphate (68% of the activity with ATP) [Harwood 1982]; no actrivity with acetate [Harwood 1982]
Metals and ions in Spirochaeta sp.: Co2+ (65% of the activity with Mn2+) [Harwood 1982]; Cu2+ (58% of the activity with Mn2+) [Harwood 1982]; Mg2+ (96% of the activity with Mn2+) [Harwood 1982]; Mn2+ (divalent cation required, highest activity with Mn2+) [Harwood 1982]; Zn2+ (42% of the activity with Mn2+) [Harwood 1982]
KM in Spirochaeta sp.: 1.8 mM for ATP (pH 7.5, 30°C) [Harwood 1982]; 4.3 mM for Isobutyrate (pH 7.5, 30°C) [Harwood 1982]; 9.5 mM for Isovalerate (pH 7.5, 30°C) [Harwood 1982]; 10.8 mM for 2-methylbutyrate (pH 7.5, 30°C) [Harwood 1982]; 12.5 mM for valerate (pH 7.5, 30°C) [Harwood 1982]; 14.3 mM for propionate (pH 7.5, 30°C) [Harwood 1982]; 16.9 mM for Butyrate (pH 7.5, 30°C) [Harwood 1982]
Molecular weight in Spirochaeta sp.: 76000 Da (gel filtration) [Harwood 1982]
pH optimum in Spirochaeta sp.: 7.2 [Harwood 1982]
pH range in Spirochaeta sp.: 6-8.5 (more than 80% of maximal activity at pH 6.0 and 8.5) [Harwood 1982]
Thermal stability in Spirochaeta sp.: 45 °C (30 min, 25% loss of activity) [Harwood 1982]; 60 °C (30 min, complete loss of activity) [Harwood 1982]
Stability in Spirochaeta sp.: complete loss of activity if filtered through columns of Sephacryl S-300 at room temperature [Harwood 1982]; dialysis, 6 h at 5°C, significant loss of activity [Harwood 1982]
Storage in Spirochaeta sp.: -50°C, crude cell extract stable for 2 months [Harwood 1982]

Protein in Thermotoga maritima: studied in [Diao 2003]
Natural substrates and products in Thermotoga maritima: involved in catabolism of branched-chain amino acids [Diao 2003]
Substrates and products in Thermotoga maritima: ATP + isobutanoate -> ADP + isobutanoyl phosphate [Diao 2003]
Specific activity in Thermotoga maritima: 12 µmol/min/mg (pH 8.3, 50°C) [Diao 2003]
Subunits in Thermotoga maritima: octamer (crystallization data, 8 * 43000, calculated for recombinant protein with His6-tag) [Diao 2003]
Molecular weight in Thermotoga maritima: 43000 Da (crystallization data, 8 * 43000, calculated for recombinant protein with His6-tag) [Diao 2003]; 380000 Da (dynamic light scattering) [Diao 2003]
pH optimum in Thermotoga maritima: 8.3 (assay at) [Diao 2003]
Temperature optimum in Thermotoga maritima: 50 °C (assay at) [Diao 2003]
Crystal structure in Thermotoga maritima: recombinant protein with His6-tag [Diao 2003]
Names used in Thermotoga maritima: Buk2 [Diao 2003]

Protein in Spirochaeta sp. MA-2: MA-2 [Harwood 1982]

References:
[Harwood 1982] Harwood, C.S.; Canale-Parola, E. Properties of acetate kinase isozymes and a branched-chain fatty acid kinase from a spirochete (1982), J. Bacteriol., 152, 246-254.
[Diao 2003] Diao, J.; Cooper, D.R.; Sanders, D.A.; Hasson, M.S. Crystallization of butyrate kinase 2 from Thermotoga maritima mediated by vapor diffusion of acetic acid (2003), Acta Crystallogr. Sect. D, 59, 1100-1102.